One subsystem of iAF1260b, a genome-scale metabolic model of Escherichia coli str. K-12 substr. MG1655: 42 reactions and 15 genes.
The model file names no subsystems; reactions are grouped by the subsystem or pathway that their identifiers have in BiGG, VMH, KEGG or MetaCyc, so a group may be only a fragment of its pathway.

1. Acyl-CoA dehydrogenase (octadecanoyl-CoA)
   FAD + Stearoyl-CoA (n-C18:0CoA) ⇌ FADH2 + Trans-Octadec-2-enoyl-CoA  (cytosol)
   Genes: fadE
   Rhea 40846, 47240; MetaNetX MNXR95317

2. 3-hydroxyacyl-CoA dehydratase (3-hydroxyoctadecanoyl-CoA), EC 4.2.1.134, 4.2.1.17
   (S)-3-Hydroxyoctadecanoyl-CoA ⇌ H2O + Trans-Octadec-2-enoyl-CoA  (cytosol)
   Genes: fadJ or fadB
   MetaNetX MNXR97893

3. 3-hydroxyacyl-CoA dehydratase (3-hydroxybutanoyl-CoA), EC 4.2.1.150, 4.2.1.17, 4.2.1.55
   (S)-3-Hydroxybutanoyl-CoA ⇌ Crotonoyl-CoA + H2O  (cytosol)
   Genes: fadB or fadJ
   Rhea 26559, 26558; KEGG R03026; MetaNetX MNXR97883

4. Acyl-CoA dehydrogenase (butanoyl-CoA), EC 1.3.99.3, 1.3.8.1, 1.3.99.-, 1.3.3.6, 1.3.8.7
   Butanoyl-CoA + FAD ⇌ Crotonoyl-CoA + FADH2  (cytosol)
   Genes: fadE
   Rhea 24006, 30733; KEGG R01175; MetaNetX MNXR95302

5. 3-hydroxyacyl-CoA dehydratase (3-hydroxyhexanoyl-CoA), EC 4.2.1.17, 4.2.1.74
   (S)-3-Hydroxyhexanoyl-CoA ⇌ H2O + Trans-Hex-2-enoyl-CoA  (cytosol)
   Genes: fadJ or fadB
   Rhea 30548, 30547; KEGG R04749; MetaNetX MNXR97886

6. Acyl-CoA dehydrogenase (hexanoyl-CoA), EC 1.3.99.3
   FAD + Hexanoyl-CoA (n-C6:0CoA) ⇌ FADH2 + Trans-Hex-2-enoyl-CoA  (cytosol)
   Genes: fadE
   MetaNetX MNXR95303

7. 3-hydroxyacyl-CoA dehydratase (3-hydroxyoctanoyl-CoA), EC 4.2.1.17, 4.2.1.74
   (S)-3-Hydroxyoctanoyl-CoA ⇌ H2O + Trans-Oct-2-enoyl-CoA  (cytosol)
   Genes: fadJ or fadB
   Rhea 31202, 31200; KEGG R04746; MetaNetX MNXR97888

8. Acyl-CoA dehydrogenase (octanoyl-CoA), EC 1.3.99.3, 1.3.99.-, 1.3.3.6, 1.3.8.8, 1.3.8.7
   FAD + Octanoyl-CoA (n-C8:0CoA) ⇌ FADH2 + Trans-Oct-2-enoyl-CoA  (cytosol)
   Genes: fadE
   Rhea 48182, 30945; KEGG R03777; MetaNetX MNXR95304

9. 3-hydroxyacyl-CoA dehydratase (3-hydroxydecanoyl-CoA), EC 4.2.1.17, 4.2.1.74
   (S)-3-Hydroxydecanoyl-CoA ⇌ Trans-Dec-2-enoyl-CoA + H2O  (cytosol)
   Genes: fadB or fadJ
   Rhea 31193, 31191; KEGG R04744; MetaNetX MNXR97889

10. Acyl-CoA dehydrogenase (decanoyl-CoA), EC 1.3.99.3
   Decanoyl-CoA (n-C10:0CoA) + FAD ⇌ Trans-Dec-2-enoyl-CoA + FADH2  (cytosol)
   Genes: fadE
   MetaNetX MNXR95298

11. 3-hydroxyacyl-CoA dehydratase (3-hydroxydodecanoyl-CoA), EC 4.2.1.17, 4.2.1.74
   (S)-3-Hydroxydodecanoyl-CoA ⇌ Trans-Dodec-2-enoyl-CoA + H2O  (cytosol)
   Genes: fadB or fadJ
   Rhea 31078, 31075; KEGG R04170; MetaNetX MNXR97890

12. Acyl-CoA dehydrogenase (dodecanoyl-CoA), EC 1.3.99.3, 1.3.99.-, 1.3.3.6, 1.3.8.8, 1.3.8.7
   Dodecanoyl-CoA (n-C12:0CoA) + FAD ⇌ Trans-Dodec-2-enoyl-CoA + FADH2  (cytosol)
   Genes: fadE
   Rhea 47298, 47296; KEGG R03857; MetaNetX MNXR95299

13. 3-hydroxyacyl-CoA dehydratase (3-hydroxytetradecanoyl-CoA), EC 4.2.1.17, 4.2.1.74
   (S)-3-Hydroxytetradecanoyl-CoA ⇌ H2O + Trans-Tetradec-2-enoyl-CoA  (cytosol)
   Genes: fadJ or fadB
   Rhea 31173, 31171; KEGG R04740; MetaNetX MNXR97891

14. Acyl-CoA dehydrogenase (tetradecanoyl-CoA), EC 1.3.99.3, 1.3.8.9, 1.3.99.-, 1.3.3.6, 1.3.8.8, 1.3.8.7
   FAD + Tetradecanoyl-CoA (n-C14:0CoA) ⇌ FADH2 + Trans-Tetradec-2-enoyl-CoA  (cytosol)
   Genes: fadE
   Rhea 28361, 28358; KEGG R03990; MetaNetX MNXR95300

15. 3-hydroxyacyl-CoA dehydratase (3-hydroxyhexadecanoyl-CoA), EC 4.2.1.17, 4.2.1.74
   (S)-3-Hydroxyhexadecanoyl-CoA ⇌ H2O + Trans-Hexadec-2-enoyl-CoA  (cytosol)
   Genes: fadB or fadJ
   Rhea 31163, 31166; KEGG R04738; MetaNetX MNXR97892

16. Acyl-CoA dehydrogenase (hexadecanoyl-CoA), EC 1.3.99.3, 1.3.8.9, 1.3.99.-, 1.3.3.6, 1.3.8.8, 1.3.8.7
   FAD + Palmitoyl-CoA (n-C16:0CoA) ⇌ FADH2 + Trans-Hexadec-2-enoyl-CoA  (cytosol)
   Genes: fadE
   Rhea 43449, 30748; KEGG R01279; MetaNetX MNXR95301

17. 3-hydroxyacyl-CoA dehydrogenase (acetoacetyl-CoA), EC 1.1.1.35
   (S)-3-Hydroxybutanoyl-CoA + NAD+ → Acetoacetyl-CoA + H+ + NADH  (cytosol)
   Genes: fadJ or fadB
   Rhea 30801, 30802; KEGG R01975; MetaNetX MNXR100541

18. Acetyl-CoA C-acetyltransferase, EC 2.3.1.9
   2 Acetyl-CoA ⇌ Acetoacetyl-CoA + CoA  (cytosol)
   Genes: atoB
   Rhea 21038, 21037; KEGG R00238; MetaNetX MNXR95194

19. 3-ketoacyl-CoA thiolase, EC 2.3.1.9
   Acetoacetyl-CoA + CoA → 2 Acetyl-CoA  (cytosol)
   Genes: fadA or fadI
   Rhea 21038, 21037; KEGG R00238; MetaNetX MNXR95194

20. Acetyl-CoA carboxylase, EC 6.4.1.2
   Acetyl-CoA + ATP + Bicarbonate → ADP + H+ + Malonyl CoA + Phosphate  (cytosol)
   Genes: accC and accB and accA and accD
   Rhea 11308, 11311; KEGG R00742; MetaNetX MNXR95219

21. Malonyl-CoA-ACP transacylase, EC 2.3.1.85, 2.3.1.86, 2.3.1.0, 2.3.1.39, 2.3.1.-
   Acyl carrier protein + Malonyl CoA ⇌ CoA + Malonyl-[acyl-carrier protein]  (cytosol)
   Genes: acpP and fabD
   KEGG R01626; MetaNetX MNXR101421

22. Beta-ketoacyl-ACP synthase, EC 2.3.1.180, 2.3.1.85, 2.3.1.86, 2.3.1.179, 2.3.1.-, 2.3.1.41
   Acetyl-ACP + H+ + Malonyl-[acyl-carrier protein] → Acyl carrier protein + Acetoacetyl-ACP + CO2  (cytosol)
   Genes: fabB or fabF
   KEGG R04355; MetaNetX MNXR100912

23. Acetyl-CoA ACP transacylase, EC 2.3.1.180, 2.3.1.85, 2.3.1.86, 2.3.1.179, 2.3.1.-, 2.3.1.38, 2.3.1.41
   Acyl carrier protein + Acetyl-CoA ⇌ Acetyl-ACP + CoA  (cytosol)
   Genes: acpP and fabH
   KEGG R01624; MetaNetX MNXR95376

24. Beta-ketoacyl-ACP synthase (2), EC 2.3.1.180
   Acetyl-CoA + H+ + Malonyl-[acyl-carrier protein] → Acetoacetyl-ACP + CO2 + CoA  (cytosol)
   Genes: fabH
   KEGG R10707; MetaNetX MNXR100913

25. Malonyl-ACP decarboxylase, EC 4.1.1.87
   H+ + Malonyl-[acyl-carrier protein] → Acetyl-ACP + CO2  (cytosol)
   Genes: fabB
   KEGG R09482; MetaNetX MNXR101327

26. 3-hydroxyacyl-CoA dehydrogenase (3-oxohexanoyl-CoA), EC 1.1.1.35, 1.1.1.211
   (S)-3-Hydroxyhexanoyl-CoA + NAD+ → 3-Oxohexanoyl-CoA + H+ + NADH  (cytosol)
   Genes: fadJ or fadB
   Rhea 31145, 31144; KEGG R04748; MetaNetX MNXR100543

27. 3-ketoacyl-CoA thiolase
   3-Oxohexanoyl-CoA + CoA → Acetyl-CoA + Butanoyl-CoA  (cytosol)
   Genes: fadI or fadA

28. 3-hydroxyacyl-CoA dehydrogenase (3-oxooctanoyl-CoA), EC 1.1.1.35, 1.1.1.211
   (S)-3-Hydroxyoctanoyl-CoA + NAD+ → 3-Oxooctanoyl-CoA + H+ + NADH  (cytosol)
   Genes: fadB or fadJ
   Rhea 31196, 31198; KEGG R04745; MetaNetX MNXR100544

29. 3-ketoacyl-CoA thiolase
   3-Oxooctanoyl-CoA + CoA → Acetyl-CoA + Hexanoyl-CoA (n-C6:0CoA)  (cytosol)
   Genes: fadA or fadI

30. 3-hydroxyacyl-CoA dehydrogenase (3-oxodecanoyl-CoA), EC 1.1.1.35, 1.1.1.211
   (S)-3-Hydroxydecanoyl-CoA + NAD+ → 3-Oxodecanoyl-CoA + H+ + NADH  (cytosol)
   Genes: fadJ or fadB
   Rhea 31190, 31187; KEGG R04743; MetaNetX MNXR100545

31. 3-ketoacyl-CoA thiolase
   3-Oxodecanoyl-CoA + CoA → Acetyl-CoA + Octanoyl-CoA (n-C8:0CoA)  (cytosol)
   Genes: fadI or fadA

32. 3-hydroxyacyl-CoA dehydrogenase (3-oxododecanoyl-CoA), EC 1.1.1.35, 1.1.1.211
   (S)-3-Hydroxydodecanoyl-CoA + NAD+ → 3-Oxododecanoyl-CoA + H+ + NADH  (cytosol)
   Genes: fadJ or fadB
   Rhea 31182, 31181; KEGG R04741; MetaNetX MNXR100546

33. 3-ketoacyl-CoA thiolase
   3-Oxododecanoyl-CoA + CoA → Acetyl-CoA + Decanoyl-CoA (n-C10:0CoA)  (cytosol)
   Genes: fadI or fadA

34. 3-hydroxyacyl-CoA dehydrogenase (3-oxotetradecanoyl-CoA), EC 1.1.1.35, 1.1.1.211
   (S)-3-Hydroxytetradecanoyl-CoA + NAD+ → 3-Oxotetradecanoyl-CoA + H+ + NADH  (cytosol)
   Genes: fadB or fadJ
   Rhea 31169, 31167; KEGG R04739; MetaNetX MNXR100547

35. 3-ketoacyl-CoA thiolase
   3-Oxotetradecanoyl-CoA + CoA → Acetyl-CoA + Dodecanoyl-CoA (n-C12:0CoA)  (cytosol)
   Genes: fadI or fadA

36. 3-hydroxyacyl-CoA dehydrogenase (3-oxohexadecanoyl-CoA), EC 1.1.1.35, 1.1.1.211
   (S)-3-Hydroxyhexadecanoyl-CoA + NAD+ → 3-Oxohexadecanoyl-CoA + H+ + NADH  (cytosol)
   Genes: fadB or fadJ
   Rhea 31161, 31160; KEGG R04737; MetaNetX MNXR100548

37. 3-ketoacyl-CoA thiolase
   3-Oxohexadecanoyl-CoA + CoA → Acetyl-CoA + Tetradecanoyl-CoA (n-C14:0CoA)  (cytosol)
   Genes: fadI or fadA

38. 3-hydroxyacyl-CoA dehydrogenase (3-oxooctadecanoyl-CoA), EC 1.1.1.35
   (S)-3-Hydroxyoctadecanoyl-CoA + NAD+ → 3-Oxooctadecanoyl-CoA + H+ + NADH  (cytosol)
   Genes: fadB or fadJ
   MetaNetX MNXR100549

39. Acetyl-CoA acyltransferase (hexadecanoyl-CoA), (r)
   3-Oxooctadecanoyl-CoA + CoA → Acetyl-CoA + Palmitoyl-CoA (n-C16:0CoA)  (cytosol)
   Genes: fadI or fadA
   Rhea 35282, 35280; MetaNetX MNXR95204

40. 3-cis-2-trans-enoyl-CoA isomerase, EC 5.3.3.8
   Hexadecenoyl-CoA (n-C16:1CoA) → Trans-Hexadec-2-enoyl-CoA  (cytosol)
   Genes: fadB
   MetaNetX MNXR96941

41. 3-cis-2-trans-enoyl-CoA isomerase, EC 5.3.3.8
   Octadecenoyl-CoA (n-C18:1CoA) → Trans-Octadec-2-enoyl-CoA  (cytosol)
   Genes: fadB
   MetaNetX MNXR96942

42. 3-cis-2-trans-enoyl-CoA isomerase, EC 5.3.3.8
   Tetradecenoyl-CoA (n-C14:1CoA) → Trans-Tetradec-2-enoyl-CoA  (cytosol)
   Genes: fadB
   MetaNetX MNXR96940

Subsystem: Membrane Lipid Metabolism